Chorismate biosynthesis in Schizosaccharomyces japonicus (strain yFS275 / FY16936) (Fission yeast)

Class: Metabolic intermediate biosynthesis

Sub-pathway: chorismate from D-erythrose 4-phosphate and phosphoenolpyruvate
Step 2 of 7: Pentafunctional AROM polypeptide, gene aro1, UniProt B6JVD0, EC 4.2.3.4, 2.5.1.19, 2.7.1.71, 4.2.1.10, 1.1.1.25
  7-phospho-2-dehydro-3-deoxy-D-arabino-heptonate = 3-dehydroquinate + phosphate [RHEA:21968]
  3-dehydroquinate = 3-dehydroshikimate + H2O [RHEA:21096]
  shikimate + NADP(+) = 3-dehydroshikimate + NADPH + H(+) [RHEA:17737]
  shikimate + ATP = 3-phosphoshikimate + ADP + H(+) [RHEA:13121]
  3-phosphoshikimate + phosphoenolpyruvate = 5-O-(1-carboxyvinyl)-3-phosphoshikimate + phosphate [RHEA:21256]
  Cofactors: Zn(2+)
  Location: Cytoplasm
  Function: The AROM polypeptide catalyzes 5 consecutive enzymatic reactions in prechorismate polyaromatic amino acid biosynthesis.
  Evidence for the pathway: by sequence model
Step 3 of 7: Pentafunctional AROM polypeptide, gene aro1, UniProt B6JVD0, EC 4.2.3.4, 2.5.1.19, 2.7.1.71, 4.2.1.10, 1.1.1.25
  7-phospho-2-dehydro-3-deoxy-D-arabino-heptonate = 3-dehydroquinate + phosphate [RHEA:21968]
  3-dehydroquinate = 3-dehydroshikimate + H2O [RHEA:21096]
  shikimate + NADP(+) = 3-dehydroshikimate + NADPH + H(+) [RHEA:17737]
  shikimate + ATP = 3-phosphoshikimate + ADP + H(+) [RHEA:13121]
  3-phosphoshikimate + phosphoenolpyruvate = 5-O-(1-carboxyvinyl)-3-phosphoshikimate + phosphate [RHEA:21256]
  Cofactors: Zn(2+)
  Location: Cytoplasm
  Evidence for the pathway: by sequence model
Step 4 of 7: Pentafunctional AROM polypeptide, gene aro1, UniProt B6JVD0, EC 4.2.3.4, 2.5.1.19, 2.7.1.71, 4.2.1.10, 1.1.1.25
  7-phospho-2-dehydro-3-deoxy-D-arabino-heptonate = 3-dehydroquinate + phosphate [RHEA:21968]
  3-dehydroquinate = 3-dehydroshikimate + H2O [RHEA:21096]
  shikimate + NADP(+) = 3-dehydroshikimate + NADPH + H(+) [RHEA:17737]
  shikimate + ATP = 3-phosphoshikimate + ADP + H(+) [RHEA:13121]
  3-phosphoshikimate + phosphoenolpyruvate = 5-O-(1-carboxyvinyl)-3-phosphoshikimate + phosphate [RHEA:21256]
  Cofactors: Zn(2+)
  Location: Cytoplasm
  Evidence for the pathway: by sequence model
Step 5 of 7: Pentafunctional AROM polypeptide, gene aro1, UniProt B6JVD0, EC 4.2.3.4, 2.5.1.19, 2.7.1.71, 4.2.1.10, 1.1.1.25
  7-phospho-2-dehydro-3-deoxy-D-arabino-heptonate = 3-dehydroquinate + phosphate [RHEA:21968]
  3-dehydroquinate = 3-dehydroshikimate + H2O [RHEA:21096]
  shikimate + NADP(+) = 3-dehydroshikimate + NADPH + H(+) [RHEA:17737]
  shikimate + ATP = 3-phosphoshikimate + ADP + H(+) [RHEA:13121]
  3-phosphoshikimate + phosphoenolpyruvate = 5-O-(1-carboxyvinyl)-3-phosphoshikimate + phosphate [RHEA:21256]
  Cofactors: Zn(2+)
  Location: Cytoplasm
  Function: The AROM polypeptide catalyzes 5 consecutive enzymatic reactions in prechorismate polyaromatic amino acid biosynthesis.
  Evidence for the pathway: by sequence model
Step 6 of 7: Pentafunctional AROM polypeptide, gene aro1, UniProt B6JVD0, EC 4.2.3.4, 2.5.1.19, 2.7.1.71, 4.2.1.10, 1.1.1.25
  7-phospho-2-dehydro-3-deoxy-D-arabino-heptonate = 3-dehydroquinate + phosphate [RHEA:21968]
  3-dehydroquinate = 3-dehydroshikimate + H2O [RHEA:21096]
  shikimate + NADP(+) = 3-dehydroshikimate + NADPH + H(+) [RHEA:17737]
  shikimate + ATP = 3-phosphoshikimate + ADP + H(+) [RHEA:13121]
  3-phosphoshikimate + phosphoenolpyruvate = 5-O-(1-carboxyvinyl)-3-phosphoshikimate + phosphate [RHEA:21256]
  Cofactors: Zn(2+)
  Location: Cytoplasm
  Evidence for the pathway: by sequence model
